Protein complexes predicted from mass spectrometry experiments, hu.MAP 3.0, confidence level 2 of 6 (1 is the highest)
Organism: Homo sapiens
Each line gives the genes, then the name.

PLOD3, COL5A2, COL4A2, COL5A1, COL18A1, COL9A3, COL9A2, COL13A1, COLGALT2, COLGALT1 -> Complex 07149.1
COXFA4, NME4, NME1, NME2, ALDH3B2, NME3, NFXL1, GGT7 -> Complex 07150.1
FBXO28, TMCC3, ANGPTL3 -> Complex 07151.1
LAD1, P0DP24, FLNA, ACTG1, HSPB7, CAPN6 -> Complex 07152.1
TRIM28, ZNF124, ZNF674, KRABD4, KRABD5, ZNF595 -> Complex 07153.1
MORC4, PCGF1, ACTL8 -> Complex 07154.1
WTAP, RBBP6, ZC3H18 -> Complex 07155.1
SRP9, DGKD -> Complex 07156.1
ERMAP, BSDC1 -> Complex 07157.1
ZBTB7B, NF1, SOX18, PWWP2B, P4HA3, KIF21A, FAM120C, AGAP1 -> Complex 07158.1
SERPINF1, ZNF296, L3MBTL2, CIZ1 -> Complex 07159.1
ISX, CMC2 -> Complex 07160.1
ELF2, ZNF518B, IKZF4, IKZF5, IKZF2, IKZF3 -> Complex 07161.1
SUV39H1, H2AB1, NAP1L1, TOP2B, NOL9, PELP1, WDR18, SENP3, LAS1L -> Complex 07162.1
SLIT3, HOXC6, CCL3, FJX1, BEX4, HS3ST3B1 -> Complex 07163.1
ZBTB5, HERC2, NEURL4, PRIMPOL, SPZ1, ZNF286A -> Complex 07164.1
ACOT7, UBXN7, SCARB2, PDCD4, IL27, WIF1 -> Complex 07165.1
ADCY6, CSRP2, ZNF100, NEUROG2, SPHK2, NEUROG3 -> Complex 07166.1
RNASE2, RNH1, HOXA6, RNASE4, HOXA4, ILKAP -> Complex 07167.1
TMCC2, DAZAP2, HDGFL3 -> Complex 07168.1
MSRB3, SNX21 -> Complex 07169.1
XPO1, XPOT, UMPS, ATP2A2, ARL1, MSH6, SLC25A1, CSE1L, SEC61A1, TRIP13, HSD17B12, TTC27, FANCI, CIAO2B -> Complex 07170.1
DGKA, GRB7, USP48, EEF1AKMT3, ZC3H7B, WNK2 -> Complex 07171.1
TADA2A, ZZZ3, KAT14, MBIP, YEATS2 -> Complex 07172.1
C12orf43, USP36 -> Complex 07173.1
UNC119B, SPDEF, UNC119, AVPI1, RSPRY1, MACIR, PSKH2, PALD1, LZTS1 -> Complex 07174.1
NT5E, RHOG -> Complex 07175.1
RNF13, AREG, HPSE2, RNF167 -> Complex 07176.1
GIGYF1, GIGYF2 -> Complex 07177.1
RHOC, RAP1GDS1, RHOA, XPNPEP1 -> Complex 07178.1
GAS2L2, CNDP2 -> Complex 07179.1
LAMA3, PLBD2, FBXO6, FBXO2 -> Complex 07180.1
TRIM28, ZNF124, ZNF674, KRABD4, KRABD5, ZNF799 -> Complex 07181.1
RAB3D, CSRP1, RAB38, PLIN2, PINK1, SLC6A14 -> Complex 07182.1
LPXN, RBMS1, PTPN12, PLEKHH2, PSTPIP2, PLEKHH1, R3HDM2, ZBTB12 -> Complex 07183.1
FNTA, FNTB, PTP4A1 -> Complex 07184.1
SCN4A, SCN7A, FZD5, FZD8, FZD1, SCN8A -> Complex 07185.1
TRIM28, ZNF124, ZNF674, KRABD4, KRABD5, ZNF713 -> Complex 07186.1
PRKCSH, EDA, LRRC59, ALG5 -> Complex 07187.1
KAT6B, ING5, KAT6A -> Complex 07188.1
